Complex: LIG3-PARP1 complex
Species: Homo sapiens
Database: CORUM
Description: The long non-coding RNA metastasis-associated lung adenocarcinoma transcript 1 (MALAT1) binds to the PARP1-LIG3 complex and thereby activates the alternative non-homozygous end joining pathway reesponsible for DNA repair in multiple myeloma cells.
Synonyms: PARP1-LIG3 complex
Functions: DNA binding; DNA repair; regulation of double-strand break repair via nonhomologous end joining
Cell line: Multiple myeloma cells, including H929, MM.1S and RPMI8226 cells
Purification: experimental interaction detection; pull down
Reference: PMID 29632340

Subunits (2):
- LIG3 (DNA ligase 3): DNA ligase 3
- PARP1 (poly(ADP-ribose) polymerase 1): Poly [ADP-ribose] polymerase 1
